NFATC3: pathway-derived functional interactions
Reactome functional interaction network. Organism: Homo sapiens.

- NFATC3 acts on [activation, same complex, shared input] BATF3, CREM, PPARG.
- NFATC3 acts on [catalysis] ACTA1, ACTA2, ACTC1, ACTG2, ADSS1, ADSS2, EDN1, MYH1, MYH13, MYH2, MYH3, MYH4, MYH6, MYH7, MYH7B, MYH8.
- NFATC3 acts on and is inhibited (-) by [activation, inhibition, same complex, shared input] MAPK9.
- NFATC3 acts on and is inhibited (-) by [activation, inhibition, same reaction] PRKCQ.
- NFATC3 acts on and is inhibited (-) by [activation, inhibition] EGR2, EGR3, RNF128.
- NFATC3 inhibits (-) [inhibition, same complex, same reaction, shared input] JUN.
- NFATC3 inhibits (-) [inhibition, same complex, shared input] FOS.
- NFATC3 inhibits (-) and is acted on by [activation, inhibition] E2F1.
- NFATC3 is acted on by [activation, same complex, same reaction, shared input] CALM3.
- NFATC3 is acted on by [activation] MAP3K1, PRKCZ.
- NFATC3 is acted on by [catalysis, same complex, shared input] PPP3CA, PPP3CB, PPP3R1.
- NFATC3 is acted on by [catalysis] DCC, PPP3CC, PPP3R2.
- NFATC3 is acted on by [expression control] HNF4A, HNF4G, MAFF, MAFK.
- NFATC3 is functionally linked, without direction, to [same complex, shared input] CSNK1A1, EGR1, EGR4, FOSL1, IRF4, JUNB, MAF, YWHAQ.
- NFATC3 is functionally linked, without direction, to [same reaction] IFNA1, IFNA10, IFNA14, IFNA16, IFNA17, IFNA2, IFNA21, IFNA4, IFNA5, IFNA6, IFNA7, IFNA8, IFNAR1, IFNAR2, NFATC1, NFATC2, POU2F1, STAT4, TBX21.
- NFATC3 is inhibited by (-) [inhibition] FKBP1A, PPIA.